# Epidermis cells, leaf

Organism: Fragaria vesca
Source: GreenCells
Tissue: leaf

Markers from single-cell data (mRNA) (1161):
- LOC101315140 (MLP-like protein 423)
- LOC101301595
- LOC101297735
- LOC101311774
- LOC101302722
- LOC101311490
- LOC101305144
- LOC101307458
- LOC101314504
- LOC101314970
- MYB33
- LOC101305898
- LOC101297620
- LOC101304375
- LOC105349529
- LOC101304086
- LOC101298485
- LOC101298910
- LOC101298379
- LOC101299522
- LOC101293900
- LOC101310310
- LOC101313117
- LOC101309770
- LOC101307015
- LOC101310939
- LOC101292774
- LOC101307774 (GDSL esterase/lipase At5g45910)
- LOC101304048 (proline-rich protein 4-like)
- LOC101306372
- LOC101292141
- LOC101312202
- LOC101313054
- LOC101307928
- LOC101298497
- LOC101293325
- LOC101309789
- LOC101303655
- LOC101296889
- LOC101291127 (uncharacterized LOC101291127)
- LOC101293199
- LOC101298826
- LOC101299442
- LOC101301044
- LOC101314765
- LOC101307823
- LOC101305563
- LOC101295447
- LOC101310238
- LOC101307579
- LOC101294828
- LOC101296667 (transcription repressor MYB6)
- LOC101291528
- LOC101306672
- LOC101309428
- LOC101294798
- LOC101304644
- LOC101301411 (F-box/LRR-repeat protein 4)
- LOC101297953
- LOC101298194
- LOC101300457
- LOC101300583 (ABC transporter C family member 10-like)
- LOC101308554
- LOC101303095
- LOC101312813
- LOC101299206
- LOC105351441
- LOC101292744
- LOC101307828
- LOC101313067
- LOC101308765
- LOC101302743
- LOC101296793
- LOC101297805
- LOC101310251 (vicianin hydrolase-like)
- LOC101294061
- LOC101294593
- LOC101301240
- LOC101302982 (E3 ubiquitin-protein ligase RING1-like)
- LOC101296121
- LOC101294727
- LOC101306169
- LOC101309876
- LOC101294330
- LOC105349775
- LOC101291439
- LOC101315284
- LOC101314887 (OTU domain-containing protein DDB_G0284757)
- LOC101304328
- LOC101296224
- LOC101313236
- LOC101305576
- LOC101297741
- LOC101304612
- LOC101303682
- LOC101306949
- LOC101294658
- LOC101301087
- LOC101309450
- LOC101295124 (endo-1,3;1,4-beta-D-glucanase-like)
- LOC101305961
- LOC105353312
- LOC101291086
- LOC101291624
- LOC101307198
- LOC101309107
- LOC101315273
- LOC101296033
- LOC101304017
- LOC101314766
- LOC101302435
- LOC101313658
- LOC101292947 (lysine histidine transporter-like 8)
- LOC101295400
- LOC101296570
- LOC101302937
- LOC101305922
- LOC101299490
- LOC101310608
- LOC101312164
- LOC101305358
- LOC101300936
- LOC101305612
- LOC101306478
- LOC101310247
- LOC101301850
- LOC101300410
- LOC101311519
- LOC101305307
- LOC101294794
- LOC101297691
- LOC101298162
- LOC101308534
- LOC105350336
- LOC101306187
- LOC101315298
- LOC105350931
- LOC101313584
- LOC101303883
- LOC101313585
- LOC101305485 (non-specific lipid-transfer protein 3-like)
- LOC101295243
- LOC101307411
- LOC101310545
- LOC101306749
- LOC101295272
- LOC101311641
- LOC101302163
- LOC101311899
- LOC101303397
- LOC101305749 (protein HOTHEAD)
- LOC101311999
- LOC101307204
- LOC101297875
- LOC101295687
- LOC101299286
- LOC101303527
- LOC101309670
- LOC101305574 (serine/threonine-protein phosphatase 4 regulatory subunit 2-A-like)
- LOC101309988
- LOC101306061
- LOC101301685
- LOC101300182 (naringenin,2-oxoglutarate 3-dioxygenase)
- LOC101306782
- LOC101296355
- LOC101298982
- LOC101311244
- LOC101297770
- LOC101303648
- LOC101313554
- LOC101303769 (dehydrin COR47-like)
- LOC101309885
- LOC101304097
- LOC101290985
- LOC101303176
- LOC101315259
- LOC101299104
- LOC101295462
- LOC101302338
- LOC101298881
- LOC101307245
- LOC101300284
- LOC101300022
- LOC101296022
- LOC101295732 (GDSL esterase/lipase At2g04570-like)
- LOC101311440
- LOC101308693
- LOC101304113 (uncharacterized LOC101304113)
- LOC101294758
- LOC101302629
- LOC101298164
- LOC101307108
- LOC101300986 (glucomannan 4-beta-mannosyltransferase 2)
- LOC101301410
- LOC101306936 (metallothionein-like protein type 2 MET1)
- LOC101291580
- LOC101297556
- LOC101315276
- LOC101300292
- LOC101303238
- LOC101299014
- LOC101297331 (expansin-A4-like)
- LOC101303144
- LOC101313572
- LOC101303367
- LOC105349268
- LOC101304121
- LOC101301402
- LOC101314123
- LOC101299175
- LOC101309714
- LOC101304014
- LOC101295808
- LOC101311465
- LOC101302664
- LOC101307943
- LOC101306154
- LOC101307045
- LOC101305532
- LOC101302788
- LOC101292008
- LOC101309560
- LOC101301331
- LOC101303468
- LOC101305036
- LOC105349362
- LOC101308985
- LOC101311180
- LOC101312196
- LOC105352372
- LOC101301095
- LOC101292658
- LOC101296832
- LOC101293766 (cellulose synthase-like protein E6)
- LOC101296278
- LOC101310851
- LOC101313792
- LOC101290743
- LOC101309091
- LOC101313838
- LOC101311552
- LOC101292977
- LOC101308143
- LOC101309465
- LOC101294619
- LOC101293715
- LOC101298041
- LOC101304010
- LOC101295883
- LOC101313844
- LOC101296625
- LOC101306848
- LOC101311602
- LOC101314883
- LOC101307835
- LOC101313512
- LOC101304630
- LOC101299235
- LOC101291066
- LOC101312406
- LOC101301782
- LOC101306422
- LOC101300837
- LOC101291263 (adenosine kinase 2)
- LOC101293906
- LOC101305573
- LOC101308356
- LOC101294840
- LOC101294797
- LOC101312223
- LOC101314579
- LOC101310202
- LOC101301525
- LOC101307408
- LOC101314446 (60S ribosomal protein L10)
- LOC101300613
- LOC101303411
- LOC101308320
- LOC101311491
- LOC101312822
- LOC101309771
- LOC101299973
- LOC101306277 (calmodulin-7)
- LOC101314532
- LOC101312744 (40S ribosomal protein S28)
- LOC101302655
- LOC101307249
- LOC101310127
- LOC101304395
- LOC101312283
- LOC101307703
- LOC101313665
- LOC101302732 (tetraspanin-3)
- LOC101312471
- LOC101291813
- LOC105353185 (uncharacterized LOC105353185)
- LOC101312029
- LOC101295456
- LOC101297013
- LOC101300045
- LOC101307336
- LOC101313324
- LOC101295689 (glycine-rich protein 2)
- LOC101314178
- LOC101310869
- LOC101299651
- LOC101301154
- LOC101299584
- LOC101313051
- LOC101315039
- LOC101301327
- LOC101301426
- LOC101305185
- LOC101299069
- LOC101306607
- LOC101305767
- LOC101292553
- LOC101294030
- LOC101303328
- LOC101308988
- LOC101294394
- LOC101313998
- LOC101298594
- LOC101295986
- LOC101304844
- LOC101300846
- LOC105349649
- LOC101302205 (phosphoinositide phospholipase C 2-like)
- LOC101309379
- LOC101310153
- LOC101308514 (caffeic acid 3-O-methyltransferase)
- LOC101309056
- LOC101290803 (dehydrin DHN2-like)
- LOC101308214
- LOC101313011
- LOC101301524
- LOC101307591
- LOC101307205 (protein COBRA-like)
- LOC101291530
- LOC101298787
- LOC101296607
- LOC101304165
- LOC101291527
- LOC101306057
- LOC101314444
- LOC101311428
- LOC101310052
- LOC101304804
- LOC101300582
- LOC101306557
- LOC101297087
- LOC101301680
- LOC101307677
- LOC101311697
- LOC101306469
- LOC101308778
- LOC101304727
- LOC101300704
- LOC101311147
- LOC101315218
- LOC101298141
- LOC101306051
- LOC101310606 (microtubule-associated protein RP/EB family member 1B)
- LOC101299925
- LOC101297640
- LOC101291761
- LOC105351166
- LOC101307046
- LOC101301011
- LOC105352165
- LOC101296665
- LOC101295050
- LOC101296999
- LOC101307981
- LOC101298649
- LOC101295968
- SK
- LOC101305406
- LOC101308929
- LOC101296235
- LOC101296427
- LOC101295595
- LOC105353125
- LOC101301213
- LOC101301503
- LOC101292464
- LOC101306429
- LOC101303114
- LOC101310143 (V-type proton ATPase subunit G)
- LOC101300687
- LOC101301682
- LOC101296959
- LOC101312225
- LOC101309786 (beta carbonic anhydrase 5, chloroplastic)
- LOC101307005
- LOC101314192
- LOC101294584
- LOC101293969 (senescence-associated carboxylesterase 101-like)
- LOC101308418
- LOC101291832 (probable glycerol-3-phosphate acyltransferase 3)
- LOC101294598
- LOC101306401
- LOC101307883
- LOC101298091
- LOC101306902
- LOC101298763
- LOC101299777
- LOC101294854 (C2 domain-containing protein At1g53590)
- LOC101308128
- LOC101296997
- LOC101295419
- LOC101303260
- LOC101300900
- LOC101302992
- LOC101293711
- LOC101313230
- LOC101299788
- LOC101302554
- LOC101294246
- LOC101291070
- LOC101294322
- LOC101293406
- LOC101309223
- LOC105352469
- LOC101298190
- LOC101300873
- LOC101314865
- LOC101297644
- LOC101311853
- LOC101304907
- LOC101310311
- LOC101292020
- LOC101303578 (translocator protein homolog)
- LOC101311251
- LOC101303422
- LOC101311207
- LOC101302601
- LOC105351444
- LOC101306349
- LOC101291776
- LOC101293337
- LOC101294846
- LOC101300970
- LOC101299757
- LOC101310008
- LOC101306428
- LOC101311388
- LOC101310861
- LOC101294270
- LOC101296120
- LOC101300627
- LOC101312525
- LOC101294124
- LOC101295133
- LOC101291368 (ABC transporter G family member 32)
- LOC101292569
- LOC101302369
- LOC101294513
- LOC101293300
- LOC101295517
- LOC101307255
- LOC101306635 (scopoletin glucosyltransferase-like)
- LOC101310680
- LOC101300334
- LOC101311098
- LOC101302375
- LOC101310934
- LOC101308342
- LOC101293036
- LOC105353455
- LOC101297530
- LOC105352140
- LOC101294363
- LOC101294447
- LOC101296680
- LOC101300289
- LOC105351716
- LOC101310128
- LOC101313241
- LOC105353317
- LOC101308352
- LOC101306033
- LOC101296521
- LOC101314693 (dehydrin DHN1-like)
- LOC101301293 (uncharacterized LOC101301293)
- LOC101296212
- LOC101291378
- LOC101310533
- LOC101292394
- LOC101314150
- LOC101302171
- LOC101301403
- LOC101300345
- LOC101294675
- LOC101299007
- LOC101302719
- LOC101301683
- LOC101291904
- LOC101311161
- LOC101299558
- LOC101311605
- LOC101305236 (chaperone protein dnaJ 11, chloroplastic-like)
- LOC101308139
- LOC101305049
- LOC101294256
- LOC101302316
- LOC101303288
- LOC101299886
- LOC101302498 (monocopper oxidase-like protein SKS1)
- LOC101300501
- LOC101298970
- LOC101296340
- LOC101292481
- LOC101314350
- LOC101306752
- LOC101299937
- LOC101315404
- LOC101300989
- LOC101298250
- LOC101309251 (probable GABA transporter 2)
- LOC101307673
- LOC101314061
- LOC101295399
- LOC101300126
- LOC101304775
- LOC101293542
- LOC101315300
- LOC101313777 (uncharacterized LOC101313777)
- LOC105351453
- LOC101303203
- LOC101296042
- LOC101313166 (squalene monooxygenase-like)
- LOC101305430 (uncharacterized vacuolar membrane protein YML018C)
- LOC101304710
- LOC101294749
- LOC101310167
- LOC101304277
- LOC101293882
- LOC101297708 (histone H2A-like)
- LOC105350175
- LOC101313895
- LOC101292447
- LOC101303665
- LOC101312232
- LOC101297732
- LOC101308344
- LOC101306606
- LOC101296197
- LOC101293535
- LOC105352932
- LOC101293769
- LOC101294089
- LOC101304035
- LOC101299909
- LOC105351473
- LOC105351950
- LOC101294689
- LOC101309967
- LOC101302223
- LOC101308907
- LOC101299344
- LOC101300274
- LOC101294383
- LOC101299862
- LOC101308594
- LOC101301209
- LOC101302578
- LOC101301660
- LOC101308650
- LOC101308019
- LOC101307745
- LOC101294358
- LOC101300228
- LOC101315180
- LOC101312908
- LOC101293276
- LOC101291514
- LOC101307243 (phosphoinositide phosphatase SAC3)
- LOC101314928
- LOC101300381
- LOC101301314
- LOC101302643
- LOC101304039
- LOC101310519
- LOC101315377
- LOC101313897
- LOC101295188
- LOC101292274
- LOC101291199
- LOC101313542
- LOC101306308
- LOC101290967
- LOC101295942
- LOC101299700
- LOC101300951
- LOC101292566
- LOC101300602
- LOC101297252
- LOC101291888
- LOC101312592
- LOC101309367
- LOC101305763
- LOC101309610
- LOC105352542
- LOC101299444
- LOC101308399
- LOC101295480
- LOC101291901
- LOC101312799
- LOC101314392
- LOC101306553
- LOC101314179
- LOC105350483
- LOC101312817
- LOC105351472
- LOC101312730
- LOC105351659
- LOC101292561
- LOC101296071
- LOC101293026
- LOC101311243
- LOC101312963
- LOC101295660 (putative lipase YOR059C)
- LOC101297107
- LOC101298000
- LOC105350158
- LOC101298939
- LOC101305642
- LOC105350683
- LOC101292524
- LOC101301538
- LOC105349779
- LOC101314063
- LOC101307949
- LOC101298447
- LOC105353260
- LOC101310744
- LOC101306627
- LOC101305002
- LOC101293723
- LOC101296402
- LOC101307267
- LOC105349459
- LOC101307214
- LOC101313412
- LOC101305215
- LOC105351148
- LOC101301308
- LOC101293282
- LOC101306403
- LOC101304597 (E3 ubiquitin-protein ligase PUB23)
- LOC105352028
- LOC101298566
- LOC101301381
- LOC105351742
- LOC101296397
- LOC105352139
- LOC105349835
- LOC101312307
- LOC101291543
- LOC101312215
- LOC101293767
- LOC101300509
- LOC101313588 (cytochrome b-c1 complex subunit 8-like)
- LOC101301870
- LOC101311109
- LOC101311438
- LOC101297186
- LOC101303111
- LOC101291762
- LOC101306721
- LOC101295180
- LOC101302710
- LOC105351502
- LOC101297857
- LOC101293012
- LOC101300661
- LOC101308874
- LOC101306879 (uncharacterized LOC101306879)
- LOC101306139
- LOC101312990
- LOC101299273
- LOC101311399 (aquaporin PIP2-1-like)
- LOC101294564
- LOC101293781
- LOC101300824
- LOC101306193
- LOC101306448
- LOC101312273
- LOC101301097
- LOC101294764
- LOC101307509
- LOC101296100
- LOC101302462
- LOC101311023
- LOC105352130
- LOC101301923
- LOC101305777
- LOC101295075
- LOC101310347
- LOC101308097
- LOC101299914
- LOC101314805
- LOC101295405
- LOC101308179
- LOC101315293
- LOC101315443
- LOC101301369 (MACPF domain-containing protein NSL1)
- LOC101297424
- LOC101308457
- LOC101301367
- LOC101311221
- LOC101301874
- LOC101299172
- LOC101296854 (short-chain type dehydrogenase/reductase)
- LOC101314363 (pirin-like protein)
- LOC101292448
- LOC101307269
- LOC105352789 (uncharacterized LOC105352789)
- LOC101292468 (dirigent protein 1-like)
- LOC101304740
- LOC101303737
- LOC101313040
- LOC105349273
- LOC101312761
- LOC101307695
- LOC101302476 (titin)
- LOC101292787
- LOC101298440
- LOC101305374
- LOC101306555 (citrate synthase, mitochondrial)
- LOC101295589
- LOC101302828
- LOC101312640
- LOC101298928
- LOC101305277
- LOC101292101
- LOC101293933
- LOC105352704
- LOC101291668
- LOC101312046
- LOC101298670
- LOC101304446
- LOC101297122
- LOC101298066
- LOC101309653
- LOC105351248
- LOC101309890
- LOC101298475
- LOC101314367
- LOC101299832
- LOC101294795 (caffeoylshikimate esterase-like)
- LOC101313264
- LOC101302342
- LOC101296831
- LOC101295953
- LOC101312957 (3-ketoacyl-CoA synthase 11-like)
- LOC101300297
- LOC101291505 (scarecrow-like protein 21)
- LOC101295573
- LOC101313476
- LOC101306297
- LOC101294973
- LOC101291903
- LOC101307970
- LOC101292161
- LOC101299557
- LOC101297882
- LOC101297814
- LOC101298934
- LOC101305179
- LOC101311794
- LOC101292119 (homeobox-leucine zipper protein HAT5-like)
- LOC101294688
- LOC101303294 (stress-related protein)
- LOC101295036
- LOC101312902
- LOC101305945
- LOC101307684
- LOC101309038
- LOC101295150
- LOC101303402
- LOC105351168
- LOC101305088
- LOC101304787
- LOC101311943
- LOC101295232
- LOC101308503
- LOC101291298
- LOC101293854
- LOC101301678
- LOC101302385
- LOC101309483
- LOC101293991 (probable polyamine oxidase 2)
- LOC101314209
- LOC101314409
- LOC101296452
- LOC101297438
- LOC101313331
- LOC101306006
- LOC101293457
- LOC101304448 (zinc finger CCCH domain-containing protein 48-like)
- LOC101296489
- LOC101302677
- LOC101307979
- LOC101292296
- LOC101307006
- LOC101305818
- LOC101296917 (IST1-like protein)
- LOC101302887
- LOC101302343
- LOC101297495
- LOC101294521
- LOC101291452
- LOC101296048
- LOC101291963
- LOC101298404
- LOC101306768
- LOC101298997
- LOC101294650
- LOC101298572 (uncharacterized LOC101298572)
- LOC101307972
- LOC101291089
- LOC101312420
- LOC101312243
- LOC101301617
- LOC101301469
- LOC101302322
- LOC101298918
- LOC101302403 (ethylene-responsive transcription factor ERF027)
- LOC101309390
- LOC101297328
- LOC101309877
- LOC101312075
- LOC105351684
- LOC101293190
- LOC101303384
- LOC101300898
- LOC101296986 (uncharacterized LOC101296986)
- LOC101291464 (palmitoyl-protein thioesterase 1)
- LOC101295786
- LOC101311801
- LOC101308158
- LOC101314922
- LOC101302916
- LOC101308688
- LOC101292738
- LOC101304279
- LOC101306541
- LOC101299856 (transcription factor MYB1R1)
- LOC101300278
- LOC101308420
- LOC101309393
- LOC101294849
- LOC101301848
- LOC101299232
- LOC101313859
- LOC101305087 (transcriptional regulator DEF1)
- LOC101291912
- LOC101314230
- LOC101291533
- LOC101297368
- LOC101313842
- LOC101307532
- LOC101312322
- LOC101302032
- LOC101296693
- LOC101300783
- LOC101294438
- LOC101313621
- LOC101309070
- LOC101304037
- LOC101294315
- LOC101297437
- LOC101301128
- LOC101305228 (uncharacterized LOC101305228)
- LOC105352787
- LOC101312492
- LOC101292860
- LOC101302839
- LOC101311216
- LOC101294056
- LOC101293895 (prosaposin-like)
- LOC101299866
- LOC101304842 (CBS domain-containing protein CBSX5-like)
- LOC101300301
- LOC101309819
- LOC101293903 (F-box/kelch-repeat protein At1g15670-like)
- LOC101305486
- LOC101291335
- LOC101300237
- LOC101309305
- LOC101300507
- LOC101297749
- LOC101299277
- LOC101303868
- LOC101305151 (probable WRKY transcription factor 25)
- LOC101305876
- LOC101296486
- LOC101294558
- LOC101307242
- LOC101307610
- LOC101298399 (ethylene-responsive transcription factor 3-like)
- LOC101302508
- LOC105351359
- LOC101298776 (CTP synthase-like)
- LOC101308515
- LOC101306539
- LOC101315239
- LOC101296378
- LOC101312623
- LOC101307054
- LOC101293076 (uncharacterized LOC101293076)
- LOC101293547
- LOC101313287 (glutathione S-transferase omega-like 2)
- LOC101308708
- LOC101309359 (beta-amylase 1, chloroplastic-like)
- LOC101290712
- LOC101300435 (protein PLANT CADMIUM RESISTANCE 2-like)
- LOC101298436
- LOC101314325
- LOC101293579
- LOC101312841
- LOC101308723
- LOC101307982
- LOC101293447
- LOC101305799
- LOC101305052
- LOC101315048 (uncharacterized LOC101315048)
- LOC101302591
- LOC101296367
- LOC105352435
- LOC101291055
- LOC101306393 (deSI-like protein At4g17486)
- LOC101312325
- LOC101304146
- LOC101294934
- LOC101305931
- LOC101294294
- LOC101314365 (peroxisomal fatty acid beta-oxidation multifunctional protein MFP2)
- LOC101307582
- LOC101294114
- LOC101301081
- LOC101291206
- LOC101310120
- LOC101293232
- LOC101298223
- LOC101308954
- LOC101295314
- LOC101298222
- LOC101297474
- LOC101293403 (uncharacterized LOC101293403)
- LOC101300068
- LOC101303329
- LOC101305471
- LOC101314052
- LOC101301532
- LOC105351120
- LOC101300504
- LOC101293931
- LOC101312151 (ethylene-responsive transcription factor ERF061)
- LOC101313344
- LOC101291848
- LOC101295506
- LOC101307284
- LOC101297925
- LOC101310882
- LOC101308902
- LOC101311549
- LOC101301528
- LOC101296670
- LOC101310436
- LOC101294424
- LOC101293015
- LOC101303593
- LOC101306119 (LON peptidase N-terminal domain and RING finger protein 2-like)
- LOC101298607
- LOC101295757 (uncharacterized LOC101295757)
- LOC101301756
- LOC101295659
- LOC101311865
- LOC101312514
- LOC101294398
- LOC101308301
- LOC101297318
- LOC101301679
- LOC101296178
- LOC101302753
- LOC101298256
- LOC101295865
- LOC101308758
- LOC101297810
- LOC101313052
- LOC101308630
- LOC101293553 (uncharacterized LOC101293553)
- LOC101312145
- LOC101293392
- LOC105351403
- LOC101302213
- LOC101313885
- LOC101313275
- LOC101307906
- LOC101302157
- LOC101305761 (transmembrane protein 45B-like)
- LOC101293246
- LOC101294015 (uncharacterized LOC101294015)
- LOC101303354
- LOC101304350
- LOC101311914
- LOC101306326
- LOC101297400
- LOC101315339
- LOC101291844
- LOC101293901
- LOC101291116
- LOC101312827
- LOC101300421
- LOC101305510
- LOC101310065
- LOC101303455
- LOC101299467
- LOC101309555
- LOC101300093
- LOC101310215
- LOC101292617
- LOC101293847
- LOC101295840
- LOC101305444
- LOC101302957
- LOC101297305 (isocitrate dehydrogenase [NAD] regulatory subunit 1, mitochondrial)
- LOC105353064
- PTP
- LOC101307239
- LOC101311071
- LOC101303743 (protein ETHYLENE INSENSITIVE 3)
- LOC101290925
- LOC101291563
- LOC101305165
- LOC101301864
- LOC101313446
- LOC101298533
- LOC101304001 (queuine tRNA-ribosyltransferase-like)
- LOC101302311
- LOC101307789
- LOC101299845 (putative methylesterase 12, chloroplastic)
- LOC101297110
- LOC101306686
- LOC101299309
- LOC101296454
- LOC101312375
- LOC101306895
- LOC101302263
- LOC101308429
- LOC101305235
- LOC105351361
- LOC101305028
- LOC101300203
- LOC101295258 (heat stress transcription factor A-3)
- LOC101305760
- LOC101309248
- LOC101301483 (phospholipid-transporting ATPase 3)
- LOC101292707
- LOC101307932
- LOC101298980
- LOC101313906
- LOC101292051 (shaggy-related protein kinase theta-like)
- LOC101309841
- LOC101299960
- LOC101308458
- LOC101312923
- LOC101304671
- LOC101298724
- LOC101315141
- LOC101312271
- LOC101295161
- LOC101292593
- LOC101294070
- LOC101291495
- LOC101299192
- LOC101295588
- LOC101292655
- LOC101293285
- LOC101296689
- LOC101305018
- LOC101302299
- LOC101300701
- LOC101299440
- LOC101292574
- LOC101302658
- LOC101302615
- LOC101312705
- LOC101307625
- LOC101298291 (G-type lectin S-receptor-like serine/threonine-protein kinase At2g19130)
- LOC101311572
- LOC101300847 (probable serine/threonine-protein kinase Cx32, chloroplastic)
- LOC101312153
- LOC101294301
- LOC101300557
- LOC101293238
- LOC101296447
- LOC101313016
- LOC101292370
- LOC101303806
- LOC101290843
- LOC101295745
- LOC101302587
- LOC101296839
- LOC101312692
- LOC101302987
- LOC101300053
- LOC101312868 (mucin-5AC)
- LOC101294131
- LOC101294814
- LOC101303669
- LOC101297757
- LOC101303680 (probable alpha,alpha-trehalose-phosphate synthase [UDP-forming] 7)
- LOC101305798
- LOC101296466 (auxin-repressed 12.5 kDa protein)
- LOC101294796
- LOC101292757
- LOC101313435
- LOC101302434
- LOC101297769
- LOC101299256
- LOC101298502
- LOC101300796
- LOC101303004
- LOC101309155
- LOC101311917
- LOC101299585 (annexin D5-like)
- LOC101307581
- LOC101293273
- LOC101314195
- LOC101315016
- LOC101306167
- LOC101304531
- LOC101295980 (diacylglycerol kinase 5)
- LOC101290698
- LOC101297716
- LOC101295237
- LOC101300515
- LOC101297627
- LOC101291812
- LOC101303125
- LOC101299689
- LOC101313475
- LOC101293421
- LOC101302981
- LOC101293977
- LOC101294151
- LOC101308512
- LOC101313637
- LOC101298361
- LOC101315105
- LOC101308433
- LOC101298654
- LOC101295112
- LOC101292159
- LOC101298952
- LOC101302651
- LOC101293578
